Automatic matches of the figure's words to Homo sapiens gene names (unchecked): EGFR, FGFR3, MYC, MAX

Caption: Complete RNM for the MAPK Cancer Cell Fate Network of Grieco et al.57(A–F) The MAPK Cancer Cell Fate GRN (A) has been decomposed into: (1) an input node layer (“DNA damage”, “EGFR stimulus”, “FGFR3 stimulus”, “TGFBR stimulus”, see (B); (2) a network core (all non-input and non-output nodes in A, not shown); and (3) an output node layer (“Apoptosis”, “Growth Arrest”, and “Proliferation” nodes in (C)), representing the output responses of the network that form 15 unique equilibrium states (C). Each input node variable represents an information bit, which taken together, form 16 input “words” where the colorbar indicates expression levels (B). Each equilibrium output state is associated with an equilibrium type (e.g., point attractor, limit cycle, and to a unique expression pattern of all output nodes ((C), where colorbar indicates expression levels). Nodes in (A) are color coded to their hierarchical level.58 We further associate output equilibrium states with no apoptosis, low cell-cycle arrest, and high proliferation as indicative of the cancer cell state (i.e., “Apoptosis” = 0, “Growth Arrest” = 0, and “Proliferation” = 1 represents the ideal cancer state with closest state matches indicated in (B)), whereas limit cycle cell states that cycle through proliferation, cell-cycle arrest, and apoptosis expression regimes are indicative of the health cell state (B). The pathway analysis of the G-NFSM showing sustained input interventions leading from a cancer-like State 2 to healthy States 9, 10, 11, and 12 is shown in (D), where node color indicates the Euclidean distance of the equilibrium output state from the idealized cancer state. The complete set of E-NFSMs for the system are shown in (E), indicating temporary stimuli can lead to permanent transition to a cancer state (sub-graphs ‘Held at I8’ and ‘Held at I10’ in E), but that there are no temporary stimuli that can treat cancer. The full G-NFSM for the system is shown in (F), revealing all held interventions that allow for access and movement between states
Paper: Harnessing the analog computing power of regulatory networks with the Regulatory Network Machine. Alexis Pietak, et al. iScience. 2025 Jun 20;28(6). PMC12210318, F2
Pathway figure: Complete RNM for the MAPK Cancer Cell Fate Network of Grieco et al
